DTTP biosynthesis in Pseudomonas syringae pv. tomato (strain ATCC BAA-871 / DC3000)

Class: Pyrimidine metabolism

Member: Thymidylate synthase, gene thyA (PSPTO_5282), UniProt Q87UL4, EC 2.1.1.45
  dUMP + (6R)-5,10-methylene-5,6,7,8-tetrahydrofolate = 7,8-dihydrofolate + dTMP [RHEA:12104]
  Location: Cytoplasm
  Function: Catalyzes the reductive methylation of 2'-deoxyuridine-5'-monophosphate (dUMP) to 2'-deoxythymidine-5'-monophosphate (dTMP) while utilizing 5,10-methylenetetrahydrofolate (mTHF) as the methyl donor and reductant in the reaction, yielding dihydrofolate (DHF) as a by-product. This enzymatic reaction provides an intracellular de novo source of dTMP, an essential precursor for DNA biosynthesis.
  Evidence for the pathway: by sequence model
